USP10
Organism: Homo sapiens
Identifier: Q14694
Protein name: Ubiquitin carboxyl-terminal hydrolase 10

Regulation collected from pathway and interaction resources:
- ATM (Serine-protein kinase ATM) activates USP10 [PhosphoSite, REACH, SIGNOR, Sparser, dbPTM, iPTMnet; PMID 20096447, 21480003, 32140262, 35627217]
- BECN1 (Beclin-1) activates USP10 [SIGNOR; PMID 21962518]
- PRKAA1 (5'-AMP-activated protein kinase catalytic subunit alpha-1) activates USP10 [PhosphoSite, SIGNOR; PMID 26876938]
- AR (Androgen receptor) regulates transcription of USP10 [HTRIdb; PMID 20610535]
- Phosphorylation at Thr42 by ATM [PhosphoSite, REACH, SIGNOR, Sparser, dbPTM; PMID 20096447, 21480003, 32140262, 35627217]
- Phosphorylation at Thr46 by ATM [PhosphoSite]
- Phosphorylation at Ser76 by PRKAA1 [PhosphoSite, SIGNOR; PMID 26876938]
- Phosphorylation at Ser337 by ATM [PhosphoSite, REACH, SIGNOR, Sparser, dbPTM; PMID 20096447, 21480003, 32140262, 35627217]
- Phosphorylation at Ser341 by ATM [PhosphoSite]
- Binding partners, no direction known: CFTR [BioGRID, HINT, IntAct; PMID 20215869, 22904170, 21455491, 35156780]; G3BP1 [ELM, HINT, HPRD, HuRI, IntAct; PMID 11439350, 25658430, 19615732, 21455491, 24998844, 27022092, 33495715, 33961781, 34901782, 35271311, 36279435, 38492217, 32296183]; G3BP2 [BioGRID, ELM, HINT, HuRI, IntAct; PMID 29378906, 11439350, 25658430, 19615732, 33495715, 33961781, 34901782, 35271311, 25416956, 29892012, 31515488]; PABPC1 [ELM, LMPID; PMID 16554297]; RACK1 [HINT, HuRI, IntAct; PMID 35271311, 32296183]; ULK1 [SPIKE; PMID 20562859]

Intercellular roles and location: intracellular